# 6-hydroxynicotinate dehydrogenase
EC 1.17.3.3
Class: Oxidoreductases > Acting on CH or CH2 groups > With oxygen as acceptor
Systematic name: 6-hydroxynicotinate:oxygen oxidoreductase
Also called: 6-hydroxynicotinic acid hydroxylase; 6-hydroxynicotinic acid dehydrogenase; 6-hydroxynicotinate hydroxylase; 6-hydroxynicotinate:O2 oxidoreductase

Reaction
6-hydroxynicotinate + H2O + O2 = 2,6-dihydroxynicotinate + H2O2

Reactions in KEGG
6-Hydroxynicotinate + H2O + Oxygen <=> 2,6-Dihydroxynicotinate + Hydrogen peroxide (R07221)

Substrates
6-hydroxynicotinate; H2O; O2

Products
2,6-dihydroxynicotinate; H2O2

Pathways
Nicotinate and nicotinamide metabolism (map00760)

Comment
Contains [2Fe-2S] iron-sulfur centres, FAD and molybdenum. It also has a catalytically essential, labile selenium that can be removed by reaction with cyanide. In Bacillus niacini, this enzyme is required for growth on nicotinic acid.

History
EC 1.17.3.3 created 2004

References
Nagel M and Andreesen JR. Molybdenum-dependent degradation of nicotinic acid by Bacillus sp. DSM 2923. FEMS Microbiol Lett 59:147-152 (1989)
Nagel M and Andreesen JR. Purification and characterization of the molybdoenzymes nicotinate dehydrogenase and 6-hydroxynicotinate dehydrogenase from Bacillus niacini. Arch Microbiol 154:605-613 (1990)
